Role of PGK1 in Glycolysis pathway
A Translational Pipeline for Overall Survival Prediction of Breast Cancer Patients by Decision-Level Integration of Multi-Omics Data. Jonathan Mitchel, et al. Proceedings (IEEE Int Conf Bioinformatics Biomed). ;2019:1573-1580. PMC7324293, F11

Text mining of the figure suggests these Homo sapiens genes: PGK1, WDTC1
